Pathway: (R)-pantothenate biosynthesis
Organism: Shigella dysenteriae serotype 1 (strain Sd197)

Class: Cofactor biosynthesis

Sub-pathway: (R)-pantoate from 3-methyl-2-oxobutanoate
Step 1 of 2: 3-methyl-2-oxobutanoate hydroxymethyltransferase, gene panB (SDY_0154), UniProt Q32JW9, EC 2.1.2.11
  (6R)-5,10-methylene-5,6,7,8-tetrahydrofolate + 3-methyl-2-oxobutanoate + H2O = 2-dehydropantoate + (6S)-5,6,7,8-tetrahydrofolate [RHEA:11824]
  Cofactors: Mg(2+)
  Location: Cytoplasm
  Function: Catalyzes the reversible reaction in which hydroxymethyl group from 5,10-methylenetetrahydrofolate is transferred onto alpha-ketoisovalerate to form ketopantoate.
  Evidence for the pathway: by sequence model

Sub-pathway: beta-alanine from L-aspartate
Step 1 of 1: Aspartate 1-decarboxylase, gene panD (SDY_0041), UniProt Q32K78, EC 4.1.1.11
  L-aspartate + H(+) = beta-alanine + CO2 [RHEA:19497]
  Cofactors: pyruvate
  Location: Cytoplasm
  Evidence for the pathway: by sequence model

Sub-pathway: (R)-pantothenate from (R)-pantoate and beta-alanine
Step 1 of 1: Pantothenate synthetase, gene panC (SDY_0155), UniProt Q32JW8, EC 6.3.2.1
  (R)-pantoate + beta-alanine + ATP = (R)-pantothenate + AMP + diphosphate + H(+) [RHEA:10912]
  Location: Cytoplasm
  Function: Catalyzes the condensation of pantoate with beta-alanine in an ATP-dependent reaction via a pantoyl-adenylate intermediate.
  Evidence for the pathway: by sequence model
